Glutathione S-Transferases in Cancer
Glutathione S-Transferases in Cancer. Rahul Raj Singh, et al. Antioxidants (Basel). 2021 May;10(5):701. PMC8146591, F2

Multifarious roles of GSTP1 in cell signaling. (A) Under oxidative stress, the interaction between GSTP1 and c-Jun N-terminal kinase 1 (JNK1) is deterred and leads to phosphorylation of c-Jun and transcription of target genes. Similarly, in the absence of GSTP1, tumor necrosis factor (TNF)-receptor-associated factor 2 (TRAF2), and apoptosis signal-regulating kinase (ASK1) interact and cause phosphorylation of c-Jun. (B) Phosphorylation of 5′ adenosine monophosphate-activated protein kinase (AMPK) in GSTP1 knockdown cells inhibits the mechanistic target of rapamycin (mTOR) pathway and impairs protein synthesis.

Candidate Homo sapiens genes, from OCR of the figure and alias matching: GSTP1, TRAF2, MTOR
